3,3',4',5,6,7,8-heptamethoxyflavone
Homo sapiens, Comparative Toxicogenomics Database, MeSH C059294

3,3',4',5,6,7,8-heptamethoxyflavone affects the phosphorylation of protein:
- FOS, JUN, MAPK1, MAPK3, MAPK8, SMAD3, SMAD7 (PMID 29470423)

3,3',4',5,6,7,8-heptamethoxyflavone affects the expression of protein:
- MMP1 (PMID 29470423)

Effects on cell and tissue processes:
- 3,3',4',5,6,7,8-heptamethoxyflavone affects cellular response to UV, in Dermis, Fibroblasts, Cells, Cultured (PMID 29470423)
- [3,3',4',5,6,7,8-heptamethoxyflavone affects cellular response to UV] which affects collagen biosynthetic process, in Dermis, Fibroblasts, Cells, Cultured (PMID 29470423)
- [3,3',4',5,6,7,8-heptamethoxyflavone affects cellular response to UV] which affects the expression of FOS protein, in Dermis, Fibroblasts, Cells, Cultured (PMID 29470423)
- [3,3',4',5,6,7,8-heptamethoxyflavone affects cellular response to UV] which affects the expression of MMP1 protein, in Dermis, Fibroblasts, Cells, Cultured (PMID 29470423)
- [3,3',4',5,6,7,8-heptamethoxyflavone affects cellular response to UV] which affects the expression of SMAD3 protein, in Dermis, Fibroblasts, Cells, Cultured (PMID 29470423)
- [3,3',4',5,6,7,8-heptamethoxyflavone affects cellular response to UV] which affects the expression of SMAD7 protein, in Dermis, Fibroblasts, Cells, Cultured (PMID 29470423)
- [3,3',4',5,6,7,8-heptamethoxyflavone affects cellular response to UV] which affects the phosphorylation of JUN protein, in Dermis, Fibroblasts, Cells, Cultured (PMID 29470423)
- [3,3',4',5,6,7,8-heptamethoxyflavone affects cellular response to UV] which affects the phosphorylation of MAPK1 protein, in Dermis, Fibroblasts, Cells, Cultured (PMID 29470423)
- [3,3',4',5,6,7,8-heptamethoxyflavone affects cellular response to UV] which affects the phosphorylation of MAPK3 protein, in Dermis, Fibroblasts, Cells, Cultured (PMID 29470423)
- [3,3',4',5,6,7,8-heptamethoxyflavone affects cellular response to UV] which affects the phosphorylation of MAPK8 protein, in Dermis, Fibroblasts, Cells, Cultured (PMID 29470423)
- 3,3',4',5,6,7,8-heptamethoxyflavone results in decreased metallopeptidase activity, in Dermis, Fibroblasts, Cells, Cultured (PMID 29470423)
